The α-Hemolysin Channel-forming Toxin (αHL) Family (TC 1.C.3)

Transporter Classification Database family. Class 1: Channels/Pores; subclass 1.C: Pore-Forming Toxins (Proteins and Peptides). Superfamily: Aerolysin Superfamily. 18 transport systems.

1.C.3.1.1  α-Hemolysin (alpha haemolysin; Hly; Hla; α-toxin). Fragments (13-293 aas) form heptamers like the native full length protein, but a fragment with aas 72-293 formed heptamers, octamers and nonamers. All formed Cl- permeable β-barrel channels (Vécsey-Semjén et al., 2010). The 3-d structure is available (PDB#7AHL). Both symmetry and size of cyclodextrin inhibitors and the toxin pore are important for effective inhibition (Yannakopoulou et al., 2011). Oxoxylin A inhibits hemolysis by hindering self assembly of the hepatmeric pore in which two β-strands are contributed by each subunit (Song et al. 1996; Dong et al. 2013). Applications of pore-forming α-haemolysin include small- and macromolecule-sensing, targeted cancer therapy, and drug delivery (Gurnev and Nestorovich 2014). Sugawara et al. 2015 studied pore formation. Structural comparisons among monomer, prepore and pore revealed a series of motions in which the N-terminal amino latch released upon oligomerization destroys its own key hydrogen bond betweem Asp45 and Try118. This action initiates the protrusion of the prestem. A Y118F mutant and the N-terminal truncated mutant markedly decreased the hemolytic activity, indicating the importance of the key hydrogen bond and the N-terminal amino latch for pore formation. A dynamic molecular mechanism of pore formation was proposed (Sugawara et al. 2015). Release of ATP from cells may occur directly through transmembrane pores formed by α-toxin (Baaske et al. 2016). The amino latch of staphylococcal alpha-hemolysin functions in pore formation via an co-operative interaction between the N terminus and position 217 (Jayasinghe et al. 2006).
  Example: α-hemolysin of Staphylococcus aureus [PLEKHA7 and other junctional proteins are host factors mediating death by S. aureus alpha-toxin. ADAM10 is docked to junctions by its transmembrane partner Tspan33, whose cytoplasmic C-terminus binds to the WW domain of PLEKHA7 in the presence of PDZD11. ADAM10 is locked at junctions through binding of its cytoplasmic C terminus to afadin. Junctionally clustered ADAM10 supports the efficient formation of stable toxin pores. Disruption of the PLEKHA7-PDZD11 complex inhibits ADAM10 and toxin junctional clustering. This promotes toxin pore removal from the cell surface through an actin- and macropinocytosis-dependent process, resulting in cell recovery from initial injury and survival. Thus, a dock-and-lock molecular mechanism targets ADAM10 to junctions, providing a paradigm for how junctions may regulate transmembrane receptors through their clustering (Shah et al. 2018). Airway epithelial cells are sensitivity to S. aureus α-Toxin, but the toxin heptamers are removed by extracellular vesicle formation and lysosomal degradation (Möller et al. 2021). The effect of electroosmotic solvent flow on the binding of a neutral molecule [beta-cyclodextrin (betaCD)] to sites within alpha-hemolysin pore was investigated. Mutant α-hemolysin pores were used to which betaCD can bind from either entrance and through which the direction of water flow can be controlled by choosing the charge selectivity of the pore and the polarity of the applied potential. The Kd values for betaCD for individual mutant pores varied by >100-fold with the applied potential over a range of -120 to +120 mV (Gu et al. 2003). Alpha-hemolysin can be incorporated into bicelles (Dziubak and Sęk 2023). It exhibits long-term memory with respect to ion channel kinetics (Silva et al. 2023)., Gram-positive bacteria]
  Substrates: chloride, ATP, molecule
  Protein: hly (P09616) - Alpha-hemolysin - Staphylococcus aureus - 1 TMS - Secreted
  Structures: 7AHL, 3M2L, 3M3R, 3M4D, 3M4E, 4IDJ, 4YHD, 3anz, 6U3T, 6U49, 6U4P
  PMIDs: 6500704, 1587866, 8943190, 1400487, 8168947, 8188346, 7559447
  Pfam: PF07968

1.C.3.2.1  Hemolysin II
  Example: Hemolysin II of Bacillus cereus [Gram-positive bacteria]
  Substrates: molecule
  Protein: O05387 - HLY-II - Bacillus cereus - 1 TMS - Secreted
  PMIDs: 8283976, 10547438
  Pfam: PF07968

1.C.3.2.2  β-toxin
  Example: Gram-positive bacteria β-toxin of Clostridium perfringens
  Substrates: molecule
  Protein: Q46308 - Beta-toxin - Clostridium perfringens - 1 TMS - Secreted
  PMIDs: 8359918
  Pfam: PF07968

1.C.3.2.3  Cytotoxin of 336 aas and 1 N-terminal TMS.
  Example: Cytotoxin CytK of Bacillus cereus [Gram-positive bacteria]
  Substrates: molecule
  Protein: Q9EVA1 - CytK - Bacillus cereus - 1 TMS - Cell membrane / Multi-pass membrane protein
  PMIDs: 11069652
  Pfam: PF07968

1.C.3.2.4  Necrotic enteritis toxin B precursor, NetB (Keyburn et al., 2008)
  Example: BacteriaNetB of Clostridium perfringens (A8ULG6)
  Substrates: molecule
  Protein: A8ULG6 - NetB - Clostridium perfringens - 1 TMS - Cell junction / Multi-pass membrane protein
  Structures: 4H56, 4I0N
  PMIDs: 18266469, 20092968
  Pfam: PF07968

1.C.3.2.5  CctA (Clostridium chauvoei toxin A; 317 aas) is the main cytotoxic and haemolytic substance secreted by C. chauvoei. Vaccination of guinea pigs with CctA in the form of a fusion protein with the E. coli heat labile toxin B subunit (rCctA::LTB) as a peptide adjuvant protected the animals against challenge with spores of virulent C. chauvoei., (Frey et al. 2012).
  Example: Cytotoxin of Clostridium chauvoei [Firmicutes]
  Substrates: molecule
  Protein: I6VBE8 - CctA - Clostridium chauvoei - 1 TMS

1.C.3.2.6  Necrotizing enteritis toxin, NetF, of 305 aas. NetF-producing type A Clostridium perfringens is an important cause of canine and foal necrotizing enteritis. NetF, related to the β-sheet pore-forming Leukocidin/Hemolysin superfamily, is considered a major virulence factor for this disease. The NetF receptor is probably a sialic acid-containing glycoprotein (Mehdizadeh Gohari et al. 2018).
  Example: NetF of Clostridium perfringens
  Protein: AJF36069.1 - necrotizing enteritis toxin NetF - Clostridium perfringens

1.C.3.2.7  Pore-forming EpX4 toxin of 312 aas
  Example: EpX4 toxin of Enterococcus
  Substrates: molecule
  Protein: 7T4D_A - A Chain A, Epx4 - Enterococcus

1.C.3.3.1  Leucocidin/Hemolysin family member, LHFGram-negative bacteria LHF member of Vibrio species Ex25, (EDN58324)
  Substrates: molecule
  Protein: A7JZC6 - Leukocidin/Hemolysin toxin family - Vibrio sp. Ex25 - Secreted
  Pfam: PF07968

1.C.3.3.2  Leucocidin/Hemolysin toxin family member. 90% identical to a Leukocidin of Vibrio proteolyticus of 305 aas that plays an important role in virulence (Ray et al. 2016).
  Example: V12G01_16082 of Vibrio alginolyticus (Q1V718) [Gram-negative bacteria]
  Substrates: molecule
  Protein: Q1V718 - Putative uncharacterized protein - Vibrio alginolyticus 12G01 - 1 TMS - Membrane / Multi-pass membrane protein
  Pfam: PF07968

1.C.3.4.1  Leucocidin chain F. 3-D structures of the prepore revealed that this is substantially different from the pore structure. The structures revealed a disordered bottom half of the beta-barrel corresponding to the transmembrane region, and a rigid upper extramembrane half (Yamashita et al. 2014). LukF can form an octameric pore with 4 subunits of LukF and 4 subunits of LukS (TC# 1.C.3.4.3) (Jayasinghe and Bayley 2005). Panton-Valentine leukocidin (PVL, encoded by lukSF-PV genes) is a bi-component and pore-forming toxin carried by different staphylococcal bacteriophages (Zhao et al. 2016). The gamma-hemolysin protein is used by the pathogen to escape the immune system of the host, by assembling into octameric transmembrane pores on the surface of the target immune cell, leading to its death by leakage or apoptosis. The interactions between the individual monomers that lead to the formation of a dimer on the cell membrane, which represents the unit for further oligomerization, has not been defined. Paternoster et al. 2023 determined the stabilizing contacts that guide formation of a functional dimer.
  Example: Leucocidin chain F (LukF) of Staphylococcus aureus (Q53747) [Gram-positive firmicutes]
  Substrates: molecule
  Protein: Q53747 - LukF - Staphylococcus aureus - Secreted
  PMIDs: 7558328
  Pfam: PF07968

1.C.3.4.2  Two component β-barrel γ-haemolysin, HlgA·HlgB. Tomita et al. (2011) reported that Hlg2 and LukF form a complex, and that Hlg pores form clusters that release hemoglobin from erythrocytes. The crystal structure of this octameric pore (PDB# 3B07; 2QK7) reveals the beta-barrel pore formation mechanism by the two components (Yamashita et al., 2011). Dominant-negative mutant toxins may provide novel therapeutics to combat S. aureus infection (Reyes-Robles et al. 2016). S. aureus beta-barrel pore-forming cytotoxins, including the identification of the toxin receptors on host cells, and their roles in pathogenesis have been reviewed (Reyes-Robles and Torres 2016).
  Example: HlgA·HlgB of Staphylococcus aureus [Gram-positive bacteria]
  Substrates: molecule
  Proteins: hlgA (P0A074) - Gamma-hemolysin component A - Staphylococcus aureus - 1 TMS - Secreted; hlgB (P0A077) - Gamma-hemolysin component B - Staphylococcus aureus
  Structures: 1LKF, 2LKF, 2QK7, 3LKF
  PMIDs: 8423103, 7763998, 8520122, 7558328, 8467905, 9804914, 3075655
  Pfam: PF07968

1.C.3.4.3  Two component β-barrel γ-haemolysin, HlgC·HlgB. HglC is identical to Leucocidin chain S (LukS) (P31716), and HlgB is identical to the HlgB protein listed under TC# 1.C.3.4.2 (Roblin et al. 2008). The pore-forming regions are initially folded up on the surfaces of the soluble precursors. To create the transmembrane pores, these regions must extend and refold into membrane-inserted beta-barrels (Tilley and Saibil 2006).
  Example: HlgC·HlgB of Staphylococcus aureus [Gram-positive bacteria]
  Substrates: molecule
  Protein: hlgC (Q07227) - Gamma-hemolysin component C - Staphylococcus aureus - Cell inner membrane / Multi-pass membrane protein
  PMIDs: 8423103, 3075655
  Pfam: PF07968

1.C.3.4.4  Equid-adapted leukocidin PQ, LukPQ, of 311 (LukP) and 326 aas (LukQ), respectively (Koop et al. 2017).
  Example: LukPQ of Staphylococcus aureus
  Substrates: molecule
  Proteins: SIO73073.1 - leukocidin LukP, equid specific leukocidin - Staphylococcus aureus subsp. aureus - 1 TMS; SIO73072.1 - leukocidin LukQ, equid specific leukocidin - Staphylococcus aureus subsp. aureus - 1 TMS

1.C.3.4.5  Beta-channel-forming cytolysin, the synergohymenotropic toxin, of 310 aas. Bacterial infections from Staphylococcus pseudintermedius are the most common cause of skin infections (pyoderma) affecting dogs. Two component pore-forming leukocidins are a family of potent toxins secreted by staphylococci and consist of S (slow) and F (fast) components. They impair the innate immune system, the first line of defense against these pathogens. Seven different leukocidins have been characterized in Staphylococcus aureus, some of which are host and cell specific. Abouelkhair et al. 2018 identified two proteins, named "LukS-I" and "LukF-I", encoded on a degenerate prophage contained in the genome of S. pseudintermedius isolates. The killing effect of recombinant S. pseudintermedius LukS-I together with LukF-I on canine polymorphonuclear leukocytes depended on both constituents of the two-component pore-forming leukocidin.
  Example: LukS-I/LukF-I of Staphylococcus pseudintermedius
  Proteins: B5D5T8 - Beta-channel forming cytolysin - Staphylococcus pseudintermedius - 1 TMS; ADX76265.1 - synergohymenotropic toxin - Staphylococcus pseudintermedius ED99 - 1 TMS

1.C.3.4.6  Beta-channel forming cytolysin, LukNF (HlyII, hlgB, lukD, lukDv) of 327 aas. Geraniol had the highest ligand efficiency and was the most potent phyto-constituent interacting with the HlyII cytotoxin (Mohapatra et al. 2021).
  Example: LukNF of Staphylococcus aureus
  Substrates: molecule
  Protein: Q93UU8 - Beta-channel forming cytolysin - Staphylococcus aureus

1.C.3.4.7  Leukotoxin domain protein B (plasmid) of 329 aas and 1 N-terminal TMS.
  Example: Leukotoxin of Clostridium perfringens
  Protein: QDB01195.1 - leukotoxin domain protein B (plasmid) - Clostridium perfringens - 1 TMS

1.C.3.5.1  Prostaglandin-H2 D-isomerase PTGDS (PDS) of 190 aas and 1 N-terminal TMS. It regulates the calcium channel forming VIC family member with TC# 1.A.1.11.9 (Gomez et al. 2023). It catalyzes the conversion of PGH2 to PGD2, a prostaglandin involved in smooth muscle contraction/relaxation and a potent inhibitor of platelet aggregation (Zhou et al. 2010). It is also involved in a variety of CNS functions, such as sedation, NREM sleep and PGE2-induced allodynia, and may have an anti-apoptotic role in oligodendrocytes. Binds small non-substrate lipophilic molecules, including biliverdin, bilirubin, retinal, retinoic acid and thyroid hormone, and may act as a scavenger for harmful hydrophobic molecules and as a secretory retinoid and thyroid hormone transporter.
  Example: PTGDS of Homo sapiens
  Substrates: prostaglandin
  Protein: PTGDS (P41222) - Prostaglandin-H2 D-isomerase - Homo sapiens (Human) - Rough endoplasmic reticulum